pekinenal
Rattus norvegicus, Comparative Toxicogenomics Database, MeSH C546733

Pekinenal results in increased expression of mRNA:
- Fas, Faslg, Rela, Tnfrsf1a (PMID 30710624)

Pekinenal results in increased activity of protein:
- Casp3, Casp8, Casp9 (PMID 30710624)

Pekinenal results in increased expression of protein:
- Apaf1, Bax (PMID 30710624)

Pekinenal results in decreased expression of protein:
- Bcl2 (PMID 30710624)

Effects on cell and tissue processes:
- pekinenal results in increased apoptotic process, in Intestine, Small, Cell Line (PMID 30710624)
- pekinenal results in decreased cell population proliferation, in Intestine, Small, Cell Line (PMID 30710624)
- pekinenal results in increased negative regulation of mitotic cell cycle, in Intestine, Small, Cell Line (PMID 30710624)
